Relations of Homo sapiens JAM3 in Comparative Toxicogenomics Database, through Pathway Commons
Pathway Commons computed the links between genes from records about chemicals. Many just mean that two genes share a chemical or a treatment in the cited papers.

JAM3 has its expression controlled by INS [PMID 28628672].
JAM3 is affected by 3-isobutyl-1-methyl-7H-xanthine [PMID 28628672]; Arsenic [PMID 32525701]; Cuprizon [PMID 34122009]; FR900359 [PMID 37730182]; N(alpha)-methyl-L-tryptophan [PMID 31054353]; Nor-9-carboxy-delta9-THC [PMID 30521419]; T-2 toxin [PMID 31299295, 31863870]; acrylamide [PMID 32763439]; aflatoxin B1 [PMID 30157460]; aristolochic acid A [PMID 33212167]; benzatropine [PMID 34122009]; benzo[a]pyrene [PMID 26314263, 27901495]; benzo[e]pyrene [PMID 30157460]; bisphenol A [PMID 28628672, 31601247]; bisphenol F [PMID 28628672]; cadmium dichloride [PMID 25851441]; cobalt dichloride [PMID 26314263]; dexamethasone [PMID 12782123, 28628672]; fonofos [PMID 22847954]; fulvestrant [PMID 31601247]; gemcitabine [PMID 17039268]; indometacin [PMID 28628672]; lead(0) [PMID 28903495]; methapyrilene [PMID 30157460]; methylmercury(1+) [PMID 26314263].
JAM3 is affected by ochratoxin A [PMID 26314263]; ozone [PMID 31476115, 35737395]; parathion [PMID 22847954]; perfluorooctanoic acid [PMID 23146750]; terbufos [PMID 22847954]; tributylstannane [PMID 26314263]; triclosan [PMID 30510588]; urethane [PMID 28818685]; valproic acid [PMID 25979313].